Pathway: pentose phosphate pathway
Organism: Pseudescherichia vulneris (Escherichia vulneris)

Class: Carbohydrate degradation

Sub-pathway: D-ribulose 5-phosphate from D-glucose 6-phosphate (oxidative stage)
Step 3 of 3: 6-phosphogluconate dehydrogenase, decarboxylating, gene gnd, UniProt P41574, EC 1.1.1.44
  6-phospho-D-gluconate + NADP(+) = D-ribulose 5-phosphate + CO2 + NADPH [RHEA:10116]
  Evidence for the pathway: by similarity
